Pathway: UMP biosynthesis via salvage pathway
Organism: Clostridium beijerinckii (strain ATCC 51743 / NCIMB 8052) (Clostridium acetobutylicum)

Class: Pyrimidine metabolism

Sub-pathway: UMP from uracil
Step 1 of 1: Uracil phosphoribosyltransferase, gene upp (Cbei_0408), UniProt A6LQG6, EC 2.4.2.9
  UMP + diphosphate = 5-phospho-alpha-D-ribose 1-diphosphate + uracil [RHEA:13017]
  Cofactors: Mg(2+)
  Regulation: Allosterically activated by GTP.
  Function: Catalyzes the conversion of uracil and 5-phospho-alpha-D-ribose 1-diphosphate (PRPP) to UMP and diphosphate.
  Evidence for the pathway: by sequence model
